Target: HPS3
Organism: Homo sapiens
Identifier: Q969F9
Protein name: BLOC-2 complex member HPS3

Regulation collected from pathway and interaction resources:
AR (Androgen receptor) regulates transcription of HPS3 [HTRIdb; PMID 20610535]
FOXP3 (Forkhead box protein P3) regulates transcription of HPS3 [HTRIdb; PMID 20554955]

Intercellular roles and location: intracellular